CUL3: innate immunity interactions
Curated in InnateDB. Organism: Homo sapiens.

- APP physically associates with CUL3 (physical association). protein array, PMID 21832049
- COPS5 physically associates with CUL3 (physical association). anti tag coimmunoprecipitation, epithelial cell, embryonic kidney cell line, PMID 21145461
- COPS6 physically associates with CUL3 (physical association). anti tag coimmunoprecipitation, epithelial cell, embryonic kidney cell line, PMID 21145461
- CUL2 physically associates with APPBP2 (physical association). anti tag coimmunoprecipitation, epithelial cell, embryonic kidney cell line, PMID 21145461
- CUL2 physically associates with KLHDC10 (physical association). anti tag coimmunoprecipitation, epithelial cell, embryonic kidney cell line, PMID 21145461
- CUL2 physically associates with KLHDC2 (physical association). anti tag coimmunoprecipitation, epithelial cell, embryonic kidney cell line, PMID 21145461
- CUL2 physically associates with KLHDC3 (physical association). anti tag coimmunoprecipitation, epithelial cell, embryonic kidney cell line, PMID 21145461
- CUL2 physically associates with LRR1 (PPIL5) (physical association). anti tag coimmunoprecipitation, epithelial cell, embryonic kidney cell line, PMID 21145461
- CUL2 physically associates with LRRC14 (physical association). anti tag coimmunoprecipitation, epithelial cell, embryonic kidney cell line, PMID 21145461
- CUL2 physically associates with TCEB1 (physical association). anti tag coimmunoprecipitation, epithelial cell, embryonic kidney cell line, PMID 21145461
- CUL2 physically associates with TCEB2 (physical association). anti tag coimmunoprecipitation, epithelial cell, embryonic kidney cell line, PMID 21145461
- CUL2 physically associates with VHL (physical association). anti tag coimmunoprecipitation, epithelial cell, embryonic kidney cell line, PMID 21145461
- CUL2 physically associates with ZYG11B (physical association). anti tag coimmunoprecipitation, epithelial cell, embryonic kidney cell line, PMID 21145461
- CUL3 physically associates with ARMC5 (physical association). anti tag coimmunoprecipitation, epithelial cell, embryonic kidney cell line, PMID 21145461
- CUL3 physically associates with BTBD1 (physical association). anti tag coimmunoprecipitation, epithelial cell, embryonic kidney cell line, PMID 21145461
- CUL3 physically associates with BTBD2 (physical association). anti tag coimmunoprecipitation, epithelial cell, embryonic kidney cell line, PMID 21145461
- CUL3 physically associates with COPS5 (physical association). anti tag coimmunoprecipitation, epithelial cell, embryonic kidney cell line, PMID 21145461
- CUL3 physically associates with KBTBD2 (physical association). anti tag coimmunoprecipitation, epithelial cell, embryonic kidney cell line, PMID 21145461
- CUL3 physically associates with KBTBD6 (physical association). anti tag coimmunoprecipitation, epithelial cell, embryonic kidney cell line, PMID 21145461
- CUL3 physically associates with KBTBD7 (physical association). anti tag coimmunoprecipitation, epithelial cell, embryonic kidney cell line, PMID 21145461
- CUL3 physically associates with KCTD10 (physical association). anti tag coimmunoprecipitation, epithelial cell, embryonic kidney cell line, PMID 21145461
- CUL3 physically associates with KLHDC5 (physical association). anti tag coimmunoprecipitation, epithelial cell, embryonic kidney cell line, PMID 21145461
- CUL3 physically associates with KLHL12 (physical association). anti tag coimmunoprecipitation, epithelial cell, embryonic kidney cell line, PMID 21145461
- CUL3 physically associates with KLHL13 (physical association). anti tag coimmunoprecipitation, epithelial cell, embryonic kidney cell line, PMID 21145461
- CUL3 physically associates with KLHL15 (physical association). anti tag coimmunoprecipitation, epithelial cell, embryonic kidney cell line, PMID 21145461
- CUL3 physically associates with KLHL22 (physical association). anti tag coimmunoprecipitation, epithelial cell, embryonic kidney cell line, PMID 21145461
- CUL3 physically associates with KLHL23 (physical association). anti tag coimmunoprecipitation, epithelial cell, embryonic kidney cell line, PMID 21145461
- CUL3 physically associates with KLHL24 (physical association). anti tag coimmunoprecipitation, epithelial cell, embryonic kidney cell line, PMID 21145461
- CUL3 physically associates with KLHL26 (physical association). anti tag coimmunoprecipitation, epithelial cell, embryonic kidney cell line, PMID 21145461
- CUL3 physically associates with KLHL36 (physical association). anti tag coimmunoprecipitation, epithelial cell, embryonic kidney cell line, PMID 21145461
- CUL3 physically associates with KLHL8 (physical association). anti tag coimmunoprecipitation, epithelial cell, embryonic kidney cell line, PMID 21145461
- CUL3 physically associates with KLHL9 (physical association). anti tag coimmunoprecipitation, epithelial cell, embryonic kidney cell line, PMID 21145461
- DCUN1D1 physically associates with CUL3 (physical association). anti tag coimmunoprecipitation, epithelial cell, embryonic kidney cell line, PMID 21145461
- NEDD8 physically associates with CUL3 (physical association). anti tag coimmunoprecipitation, epithelial cell, embryonic kidney cell line, PMID 21145461